Fatty acid metabolism       (heptadecanoic acid; c17:0) in Acinetobacter baumannii AYE
Subsystem of Curated model of A. baumannii AYE (BioModels MODEL2406250007), a genome-scale metabolic model of Acinetobacter baumannii AYE. It holds 1 reaction and 24 genes.

1. HEPDECACID
   ATP + 8 CoA + 7 FAD + Heptadecanoic acid + 7 NAD+ → 7 Acetyl-CoA + AMP + 7 FADH2 + 7 NADH + Propanoyl-CoA + Diphosphate  (cytosol)
   Genes: ((ABAYE_RS13165 or ABAYE_RS18250) and ABAYE_RS06170 and (ABAYE_RS02695 or ABAYE_RS06455 or ABAYE_RS13170) and (ABAYE_RS07455 or ABAYE_RS12385 or ABAYE_RS17245) and (ABAYE_RS02955 or ABAYE_RS05085 or ABAYE_RS10550 or ABAYE_RS11580 or ABAYE_RS11650 or ABAYE_RS11685 or ABAYE_RS11945 or ABAYE_RS11950 or ABAYE_RS13155 or ABAYE_RS14225 or ABAYE_RS15890 or ABAYE_RS17245 or ABAYE_RS18685 or ABAYE_RS18690) and ABAYE_RS15425 and ABAYE_RS17250) or (ABAYE_RS15425 and (ABAYE_RS12385 or ABAYE_RS07455 or ABAYE_RS17245) and ABAYE_RS06170 and (ABAYE_RS13165 or ABAYE_RS18250) and (ABAYE_RS06455 or ABAYE_RS02695 or ABAYE_RS13170) and (ABAYE_RS18685 or ABAYE_RS15890 or ABAYE_RS13155 or ABAYE_RS11945 or ABAYE_RS11650 or ABAYE_RS10550 or ABAYE_RS02955 or ABAYE_RS05085 or ABAYE_RS11580 or ABAYE_RS11685 or ABAYE_RS11950 or ABAYE_RS14225 or ABAYE_RS17245 or ABAYE_RS18690) and ABAYE_RS17250)

Genes: ABAYE_RS13165, ABAYE_RS18250, ABAYE_RS06170, ABAYE_RS02695, ABAYE_RS06455, ABAYE_RS13170, ABAYE_RS07455, ABAYE_RS12385, ABAYE_RS17245, ABAYE_RS02955, ABAYE_RS05085, ABAYE_RS10550, ABAYE_RS11580, ABAYE_RS11650, ABAYE_RS11685, ABAYE_RS11945, ABAYE_RS11950, ABAYE_RS13155, ABAYE_RS14225, ABAYE_RS15890, ABAYE_RS18685, ABAYE_RS18690, ABAYE_RS15425, ABAYE_RS17250